MNXR113625: (6S)-6beta-hydroxy-1,4,5,6-tetrahydronicotinamide-adenine-dinucleotide hydro-lyase (ADP-hydrolysing; NADH-forming)

Reaction: NADH + H(+) + AMP + phosphate = (6S)-NADHX + ADP
Mass and charge balanced.
EC numbers: 4.2.1.-; 4.2.1.136 (ADP-dependent NAD(P)H-hydrate dehydratase)

The same reaction in each source database:
- KEGG R10267 ((6S)-6beta-hydroxy-1,4,5,6-tetrahydronicotinamide-adenine-dinucleotide hydro-lyase (ADP-hydrolysing; NADH-forming)): ADP + (6S)-6beta-Hydroxy-1,4,5,6-tetrahydronicotinamide-adenine dinucleotide <=> AMP + Orthophosphate + NADH
- MetaCyc RXN0-6727: (S)-NADHX + ADP => H+ + NADH + AMP + phosphate
- Rhea 32223: (6S)-NADHX + ADP = AMP + phosphate + NADH + H(+)
- ModelSEED rxn26454 (ADP-dependent NAD(P)H-hydrate dehydratase; (6S)-6beta-hydroxy-1,4,5,6-tetrahydronicotinamide-adenine-dinucleotide hydro-lyase (ADP-hydrolysing; NADH-forming); RXN0-6727.c): ADP + (6S)-6-beta-Hydroxy-1,4,5,6-tetrahydronicotinamide-adenine dinucleotide = NADH + Phosphate + AMP + 2 H+
